Contribution of altered neuronal autophagy to neurodegeneration
The contribution of altered neuronal autophagy to neurodegeneration. Alessia Filippone, et al. Pharmacol Ther. ;238:108178-108178. PMC9510148, F2

A simplified overview of mTOR signaling pathway and mitophagy. A) mTOR is one of the main regulators of autophagy by controlling the activity of the ULK1/ULK2 complex. Under various cellular stresses active AMPK inhibits the activity of mTORC. Inhibited mTOR promotes the activity of the ULK1/ULK2 complex and induces autophagy. If mTOR is activated, autophagy is inhibited due to inhibitory phosphorylation of ULK1 mediated by mTOR. B) A damaged mitochondrion is recognized by the autophagosome machinery and engulfed by the autophagosome, subsequently the autophagosome lysosome fusion allows the degradation of the mitochondrion and the recycling of healthy mitochondria. The figure was created with the help of Biorender.com.

Possible Homo sapiens genes, matched automatically to the figure's text: MTOR, AN, ATG13, ULK2, ATG101, ULK1
